# serine/threonine kinase 4
KEGG ortholog K04411
Symbol: STK4, MST1

Pathways
MAPK signaling pathway (map04010)
Ras signaling pathway (map04014)
FoxO signaling pathway (map04068)
Pathways in cancer (map05200)
Non-small cell lung cancer (map05223)

Diseases
Combined immunodeficiency (H00093)

Functional classification
KEGG Orthology (KO) > Brite Hierarchies > Protein families: metabolism > Protein kinases
Protein kinases > Serine/threonine kinases: STE group > STE20 family

Genes in model organisms
Homo sapiens (human): STK4
Mus musculus (house mouse): Stk4
Rattus norvegicus (rat): Stk4

References
Taylor LK et al. Newly identified stress-responsive protein kinases, Krs-1 and Krs-2. Proc Natl Acad Sci U S A 93:10099-104 (1996) PMID:8816758
Feig LA and Buchsbaum RJ. Cell signaling: life or death decisions of ras proteins. Curr Biol 12:R259-61 (2002) doi:10.1016/S0960-9822(02)00787-X
